Pkd1l2 (MGI:MGI:2664668)
Organism: Mus musculus
Type: Gene Ontology causal activity model

Annotated activities:
- Pkd1l2 has G-protein alpha-subunit binding [GO_REF:0000008]